Pathway figure: Autonomic Dysfunction in Sleep Disorders: From Neurobiological Basis to Potential Therapeutic Approaches
Paper: Autonomic Dysfunction in Sleep Disorders: From Neurobiological Basis to Potential Therapeutic Approaches. Hakseung Kim, et al. J Clin Neurol. 2022 Mar;18(2):140-151. PMC8926769, F2

Caption: Cell populations involved in the sleep and arousal systems. The ventrolateral preoptic nucleus (VLPO), located in the hypothalamic area, releases γ-aminobutyric acid (GABA) and galanin (Gal) to promote drowsiness. This field also innervates one-third of all arousal pathways. A: The first arousal pathway is the cholinergic pathway, in which cholinergic cell populations located in the pedunculopontine tegmentum (PPT) and laterodorsal tegmentum (LDT) of the pons provide most of the input to the reticular nuclei of the thalamus. Indeed, the paraventricular nucleus of the thalamus, which originates from the reticular formation, is densely innervated by orexin (ORX) fibers. B: The monoaminergic pathway integrates inputs from monoaminergic cells, including noradrenaline (NA) from the locus coeruleus (LC), serotonin from the raphe nucleus (Raphe), histamine (His) from the tuberomammillary nucleus (TMN), and the dopamine (DA) from periaqueductal gray (vPAG). The relay projects to the lateral hypothalamus (LH) to coordinate a homeostatic response while also receiving ORX and melanin-concentrating hormone (MCH) from the LH and basal forebrain (BF) neurons, which contain GABA and acetylcholine (ACh). C: The third arousal system consists of glutaminergic neurons and hypocretin neurons or ORX. Starting from the VLPO, these neurons extend to all monoaminergic populations from the second pathway to stimulate the release of neurotransmitters. This contributes to the flip-flop switch model, which highlights the role of ORX in inhibiting the VLPO and thereby relieving the inhibition of monoaminergic cells.
